ENKD1 (Homo sapiens): relations recorded in Comparative Toxicogenomics Database

ENKD1 is affected by 17beta-estradiol [PMID 31614463, 32622090]; all-trans-retinoic acid [PMID 33167477]; aristolochic acid A [PMID 33212167]; atrazine [PMID 22378314]; cisplatin [PMID 27594783]; copper(II) sulfate [PMID 19549813]; ethyl methanesulfonate [PMID 23649840]; formaldehyde [PMID 23649840]; methyl methanesulfonate [PMID 23649840]; temozolomide [PMID 31758290]; thapsigargin [PMID 22378314]; tunicamycin [PMID 22378314]; valproic acid [PMID 23179753, 25979313, 29154799].